Organism: Bos taurus
Type: enzyme
General function: Replication, recombination and repair

Associated metabolites:
Pyrophosphate

Protein: DNA ligase (gene LIG3, UniProt Q2T9Y5, BMDBP01108)